MNXR145455: Lipid A disaccaride synthase

Reaction: UDP + lipid A disaccharide (E. coli) = 2,3-Bis(3-hydroxytetradecanoyl)-beta-D-glucosaminyl 1-phosphate + UDP-2,3-bis(3-hydroxytetradecanoyl)glucosamine
Not balanced or not checked.
Compounds:
- UDP (MNXM1102128; chebi:58223), C9H11N2O12P2, charge -3, SMILES O=C1C=CN([C@@H]2O[C@H](COP(=O)([O-])OP(=O)([O-])[O-])[C@@H](O)[C@H]2O)C(=O)N1
- lipid A disaccharide (E. coli) (MNXM1370477; chebi:58466), C68H127N2O20P, charge -2, SMILES CCCCCCCCCCC[C@@H](O)CC(=O)N[C@H]1[C@H](OC[C@H]2O[C@H](OP(=O)([O-])[O-])[C@H](NC(=O)C[C@H](O)CCCCCCCCCCC)[C@@H](OC(=O)C[C@H](O)CCCCCCCCCCC)[C@@H]2O)O[C@H](CO)[C@@H](O)[C@@H]1OC(=O)C[C@H](O)CCCCCCCCCCC
- 2,3-Bis(3-hydroxytetradecanoyl)-beta-D-glucosaminyl 1-phosphate (MNXM1371374; biggM:lipidX)
- UDP-2,3-bis(3-hydroxytetradecanoyl)glucosamine (MNXM727269; biggM:u23ga), C43H75N3O20P2, charge -2, SMILES CCCCCCCCCCCC(O)CC(=O)NC1C(OP(=O)([O-])OP(=O)([O-])OCC2OC(N3C=CC(=O)NC3=O)C(O)C2O)OC(CO)C(O)C1OC(=O)CC(O)CCCCCCCCCCC
EC numbers: 2.4.1.182 (lipid-A-disaccharide synthase)

The same reaction in each source database:
- BiGG LPADSS (Lipid A disaccaride synthase): H+ + Lipid A Disaccharide + UDP C9H11N2O12P2 = 2,3-Bis(3-hydroxytetradecanoyl)-beta-D-glucosaminyl 1-phosphate + UDP-2,3-bis(3-hydroxytetradecanoyl)glucosamine
